geraniol
organism not stated, Comparative Toxicogenomics Database, MeSH C007836

Geraniol results in decreased activity of protein:
- HMGCR (PMID 8169651)
- MAOA (PMID 29844252)

Geraniol binds to protein:
- CYP2B6 (PMID 29723517)

Effects on cell and tissue processes:
- geraniol affects cholesterol biosynthetic process, in Liver (PMID 8169651)
- [geraniol affects cholesterol biosynthetic process] which results in decreased abundance of Cholesterol, in Serum (PMID 8169651)
- geraniol results in increased negative regulation of cell population proliferation, in Cells (PMID 30662405)
